Organisms with evidence: Aspergillus terreus
Source: MetaCyc
The source copy stores no step order; order and directions below are inferred from shared metabolites.

Steps:
1. S-adenosyl-L-methionine + emodin => questin + S-adenosyl-L-homocysteine + H+ (EC 2.1.1.283)
   enzyme: emodin O-methyltransferase, gene not recorded (protein EOMT); inhibited by p-chloromercuriphenylsulfonate
2. questin + oxygen + NADPH => demethylsulochrin + NADP+ (EC 1.14.13.43)
   enzyme: questin monooxygenase, gene not recorded
3. S-adenosyl-L-methionine + demethylsulochrin => sulochrin + S-adenosyl-L-homocysteine (EC 2.1.1.-)
   enzyme: desmethylsulochrin O-methyltransferase, gene not recorded
4. sulochrin + 2 chloride + 2 oxygen + 2 FADH2 => dihydrogeodin + 4 H2O + 2 FAD (EC 1.14.19.-)
   enzyme: sulochrin chloroperoxidase, gene not recorded
5. 2 dihydrogeodin + oxygen => 2 geodin + 2 H2O (EC 1.10.3.-)
   enzyme: dihydrogeodin oxidase [Aspergillus terreus], encoded by DHGO

Genes (1): DHGO

Pathway name: geodin biosynthesis

Identifier: PWY-7079
Pathway class: Quinone Secondary Metabolite Biosynthesis
Expected taxonomic range: Eukaryota
